Pathway figure: Collateral glucose-utilizing pathways associated with diabetic polyneuropathy
Paper: Collateral Glucose-Utlizing Pathwaya in Diabetic Polyneuropathy. Hiroki Mizukami, et al. Int J Mol Sci. 2021 Jan;22(1):94. PMC7796340, F1
Candidate Homo sapiens genes, from OCR of the figure and alias matching: PRKCA, PRKCE, PRKCG, PRKCH, PRKCQ, PRKCB, PRKCD, PRKCI, PRKCZ, PRKD3

Caption: Collateral glucose-utilizing pathways associated with diabetic polyneuropathy. Glycolysis is a central pathway involved in glucose metabolism. There are several collateral glucose-utilizing pathways, such as the polyol pathway, PKC pathway, glycation, hexosamine biosynthetic pathway including glucosamine metabolism, pentose phosphate pathway, and anaerobic glycolytic pathway. AGE, advanced glycation end-product; DAG, diacylglycerol; Glut, glucose transporter; PKC, protein kinase C; TCA cycle, tricarboxylic acid cycle.
